Possible Homo sapiens genes, matched automatically to the figure's text: SHOC2, ERBIN, FHL1, ANKRD1

Caption: Schematic view of the ERK pathway in response to growth factors, hormones, and mechanical stress. The prototypical activation of ERK cascade is initiated at the plasmamembrane by receptor tyrosine kinases (RTKs) in response to growth factors. Activated RTKs promote RAS stimulation through recruitment of SOS exchange factor. RAS facilitates the activation of MEK-ERK cascade through serial phosphorylation. Once activated, ERK translocates to the nucleus and phosphorylates transcription factors, modulating the transcription of hundreds of genes. In cardiac myocytes under stress (aortic stenosis and hypertension), ERK is activated in response to G protein-coupled receptors (GPCRs), and/or “stretch-sensitive” sensors, such as membrane bound integrins, and the sarcomere. The activation of ERK cascade is regulated by scaffold proteins (KSR, Shoc2, Erbin, β-arrestin, IQGAP, Melusin, FHL1, and ANKRD1), which bind components of the RAF-MEK-ERK module, facilitating their functional interaction and subcellular localization. Scaffolds also link the ERK activation to specific upstream signal and affect the duration of the signal.
Paper: ERK: A Key Player in the Pathophysiology of Cardiac Hypertrophy. Simona Gallo, et al. Int J Mol Sci. 2019 May;20(9):2164. PMC6539093, F2
Pathway figure: Schematic view of the ERK pathway in response to growth factors, hormones, and mechanical stress
